Curated chemical-gene interactions, Comparative Toxicogenomics Database
Organism: Danio rerio

Interactions in context:
- CYP1A protein affects the metabolism of the compound (PMID 20599672)
- CYP1B1 protein affects the metabolism of the compound (PMID 20599672)
- CYP1C1 protein affects the metabolism of the compound (PMID 20599672)
- CYP1C2 protein affects the metabolism of the compound (PMID 20599672)

Compound: 3-cyano-7-ethoxycoumarin (MeSH C057714)
